(Gal)2(GalNAc)2(GlcA)3(Xyl)1 (cpd21624) in ModelSEED biochemistry

KEGG G00180

Formed in:
- UDPglucuronate + (Gal)2(GalNAc)2(GlcA)2(Xyl)1(Ser)1 <=> UDP + (Gal)2(GalNAc)2(GlcA)3(Xyl)1 (rxn39542)
Consumed in:
- UDP-N-acetyl-D-galactosamine + (Gal)2(GalNAc)2(GlcA)3(Xyl)1 <=> UDP + (Gal)2(GalNAc)3(GlcA)3(Xyl)1(Ser)1 (rxn39543)